3,4',5-trimethoxystilbene
Homo sapiens, Comparative Toxicogenomics Database, MeSH C497286

3,4',5-trimethoxystilbene results in decreased expression of protein:
- CCND1, MYC, SNAI1, VIM (PMID 23921149)
- FOS, JUN, MMP2, RELA (PMID 19072741)

3,4',5-trimethoxystilbene results in decreased expression of mRNA:
- CCND1, MYC (PMID 23921149)
- MMP2 (PMID 19072741)

3,4',5-trimethoxystilbene results in increased expression of mRNA:
- CYP1A1, CYP1A2 (PMID 28279696)
- CDH1 (PMID 23921149)

3,4',5-trimethoxystilbene results in increased expression of protein:
- CYP1A1, CYP1A2 (PMID 28279696)
- CDH1 (PMID 23921149)

3,4',5-trimethoxystilbene results in increased activity of protein:
- AHR (PMID 28279696)

3,4',5-trimethoxystilbene results in decreased phosphorylation of protein:
- AKT1 (PMID 23921149)

3,4',5-trimethoxystilbene results in decreased secretion of protein:
- APP (PMID 16162502)

3,4',5-trimethoxystilbene results in increased phosphorylation of protein:
- CTNNB1 (PMID 23921149)

Interactions in context:
- 3,4',5-trimethoxystilbene inhibits the reaction [Tetrachlorodibenzodioxin results in increased activity of AHR protein] (PMID 28279696)
- 3,4',5-trimethoxystilbene promotes the reaction [Tamoxifen results in increased expression of CDH1 protein] (PMID 23921149)
- Tamoxifen promotes the reaction [3,4',5-trimethoxystilbene results in increased expression of CDH1 protein] (PMID 23921149)
- [3,4',5-trimethoxystilbene co-treated with CGA protein] results in increased secretion of Progesterone (PMID 19603415)
- 3,4',5-trimethoxystilbene inhibits the reaction [CGA protein results in increased expression of STAR protein] (PMID 19603415)
- 3,4',5-trimethoxystilbene inhibits the reaction [CGA protein results in increased secretion of Testosterone] (PMID 19603415)
- 3,4',5-trimethoxystilbene promotes the reaction [Tamoxifen results in decreased expression of CTNNB1 protein] (PMID 23921149)
- 3,4',5-trimethoxystilbene results in decreased expression of and affects the localization of CTNNB1 protein (PMID 23921149)
- Tamoxifen promotes the reaction [3,4',5-trimethoxystilbene results in decreased expression of CTNNB1 protein] (PMID 23921149)
- 3,4',5-trimethoxystilbene results in decreased phosphorylation of and results in increased expression of GSK3B protein (PMID 23921149)
- 3,4',5-trimethoxystilbene promotes the reaction [Tamoxifen results in decreased expression of SNAI1 protein] (PMID 23921149)
- Tamoxifen promotes the reaction [3,4',5-trimethoxystilbene results in decreased expression of SNAI1 protein] (PMID 23921149)
- 3,4',5-trimethoxystilbene analog inhibits the reaction [Lipopolysaccharides results in increased activity of TF protein] (PMID 16507316)

Effects on cell and tissue processes:
- 3,4',5-trimethoxystilbene affects cell population proliferation, in Human Umbilical Vein Endothelial Cells (PMID 26044878)
- 3,4',5-trimethoxystilbene results in decreased cell population proliferation, in Caco-2 Cells (PMID 26044878)
- 3,4',5-trimethoxystilbene results in decreased cell population proliferation, in HT29 Cells (PMID 26044878)
- 3,4',5-trimethoxystilbene results in decreased cell population proliferation, in Hep G2 Cells (PMID 26044878)
- 3,4',5-trimethoxystilbene results in decreased microtubule polymerization, in HT29 Cells (PMID 26044878)
- 3,4',5-trimethoxystilbene results in increased negative regulation of mitotic cell cycle, in HT29 Cells (PMID 26044878)
- 3,4',5-trimethoxystilbene inhibits the reaction [alanyl-tyrosyl-prolyl-glycyl-lysyl-phenylalanine results in increased platelet aggregation], in Blood Platelets (PMID 35288162)
- 3,4',5-trimethoxystilbene inhibits the reaction [Estradiol results in increased positive regulation of alkaline phosphatase activity], in Endometrium, Cell Line, Tumor (PMID 27159630)
- 3,4',5-trimethoxystilbene results in increased positive regulation of cell death, in Hep G2 Cells (PMID 25980588)
